SLC39A4 (Homo sapiens): relations recorded in HumanCyc
Pathway Commons derived these pairs by rule from the database's reactions. Any PMIDs belong to those reactions, and may not test the pair.

SLC39A4 controls transport of the chemical zinc(2+) [PMID 10364181, 10610721, 10681536, 11301334, 12032886, 12068297 and 11 more].